MAD1L1: pathway-derived functional interactions
Reactome functional interaction network. Organism: Homo sapiens.

MAD1L1 is acted on by [catalysis, same complex, shared input] PLK1.
MAD1L1 is acted on by [catalysis] CCNB1, CCNB2, CDK1, ESPL1.
MAD1L1 is acted on by [expression control] TP53.
MAD1L1 is functionally linked, without direction, to [same complex, same reaction, shared input] CDC42, DIAPH2.
MAD1L1 is functionally linked, without direction, to [same complex, shared input] AHCTF1, AURKB, B9D2, BIRC5, BUB1, BUB1B, BUB3, CDC20, CDCA5, CDCA8, CENPA, CENPC, CENPE, CENPF, CENPH, CENPI, CENPK, CENPL, CENPM, CENPN, CENPO, CENPP, CENPQ, CENPS, CENPT, CENPU, CKAP5, CLASP1, CLASP2, CLIP1, DSN1, DYNC1H1, DYNC1I1, DYNC1I2, DYNC1LI1, DYNC1LI2, DYNLL1, DYNLL2, EML4, ERCC6L, INCENP, ITGB3BP, KIF18A, KIF2A, KIF2B, KIF2C, KNL1, KNTC1, MAD2L1, MAPRE1, MIS12, NDC80, NDE1, NDEL1, NSL1, NUDC, NUF2, NUP107, NUP133, NUP160, NUP37, NUP43, NUP85, NUP98, PAFAH1B1, PDS5A, PDS5B, PMF1, PPP1CC, RAD21, RANBP2, RANGAP1, RCC2, RPS27, SEC13, SEH1L, SGO1, SGO2, SKA1, SKA2, SMC1A, SMC3, SPC24, SPC25, SPDL1, STAG1, STAG2, TAOK1, WAPL, XPO1, ZW10, ZWILCH, ZWINT.